EC 1.14.11.13, gibberellin 2beta-dioxygenase (SABIO-RK enzyme)
Other names: (gibberellin-1),2-oxoglutarate:oxygen oxidoreductase (2beta-hydroxylating); gibberellin 2beta-hydroxylase
Class: Oxidoreductases > Acting on paired donors with incorporation of molecular oxygen > With 2-oxoglutarate as one donor, and incorporation of one atom of oxygen into each donor

Reactions measured:
- O2 + 2-Oxoglutarate + Gibberellin A1 <-> H2O + CO2 + Succinate + 2beta-Hydroxygibberellin 1
- O2 + 2-Oxoglutarate + Gibberellin A9 <-> CO2 + Succinate + Gibberellin A51
- O2 + 2-Oxoglutarate + Gibberellin A4 <-> CO2 + Succinate + Gibberellin A34
- Gibberellin A34 <-> Gibberellin A34-catabolite
- Gibberellin A51 <-> Gibberellin A51-catabolite
- Gibberellin A29 <-> Gibberellin A29-catabolite
- 2beta-Hydroxygibberellin 1 <-> Gibberellin A8-catabolite
- O2 + 2-Oxoglutarate + Gibberellin A20 <-> CO2 + Succinate + Gibberellin A29
- O2 + 2-Oxoglutarate + Gibberellin A20 <-> CO2 + Succinate + Gibberellin A1